MADS-box transcription enhancer factor 2A
KEGG ortholog K09260
Symbol: MEF2A

[Pathways]
- MAPK signaling pathway - fly (map04013)
- cGMP-PKG signaling pathway (map04022)
- Apelin signaling pathway (map04371)
- Parathyroid hormone synthesis, secretion and action (map04928)
- Fluid shear stress and atherosclerosis (map05418)

[Diseases]
- Coronary artery disease (H01742)
- Atherosclerosis (H02505)

[Functional classification]
- KEGG Orthology (KO) > Brite Hierarchies > Protein families: genetic information processing > Transcription factors
- Transcription factors > Eukaryotic type > beta-Scaffold factors with minor groove contacts > MADS-box regulators of differentiation, MEF-2

[Genes in model organisms]
- Homo sapiens (human): MEF2A
- Mus musculus (house mouse): Mef2a
- Drosophila melanogaster (fruit fly): Mef2
- Caenorhabditis elegans (nematode): mef-2
- Rattus norvegicus (rat): Mef2a
- Danio rerio (zebrafish): mef2aa

[References]
- Lilly B et al. D-MEF2: a MADS box transcription factor expressed in differentiating mesoderm and muscle cell lineages during Drosophila embryogenesis. Proc Natl Acad Sci U S A 91:5662-6 (1994) PMID:8202544
- Pollock R and Treisman R. Human SRF-related proteins: DNA-binding properties and potential regulatory targets. Genes Dev 5:2327-41 (1991) PMID:1748287
